CHARNG_T-DNA-INSERTION-MUTANT_HEAT_DN
Arabidopsis thaliana, PlantGSEA

Heat stress-responsive genes by arabidopsis T-DNA insertion mutants (Table  1 PubmedID:17085506)

Collection: Literature

Genes (48):
AT5G51740, AT2G20560, AT1G30070, Hsp70b, AT3G07090, Cpn60beta2, FUT12, HSFA7A, NPC3, AT-HSFA7B, HSP17.6II, AT3G10020, MIPS2, AAC3, AT1G52870, SGT1A, J3, AT1G23180, AT5G37670, HSP18.2, GSTF8, Fes1A, Hop3, HSP23.6-MITO, PGK,
SUVH1, AT1G07500, HSF4, HSP90.1, DEG14, GolS1, ASG1, AT-HSFB2B, AT4G15420, AT3G12050, AT5G10695, AT5G64400, APX2, AT1G03070, HSFA2, AT5G51440, BAG6, FIB, Hsp81.4, PTR5, PAP17, LZF1, AR192
